EPO signaling pathway

Organism: Homo sapiens
Source: NCI-Nature Pathway Interaction Database epopathway

Outcomes:
- beta-integrin mediated adhesion: activated by: RAP1A
- cell proliferation: activated by: Jnk1 (MAPK8) {active, O-phospho-L-threonine at 183, O4'-phospho-L-tyrosine at 185}
- cell proliferation: activated by: p38 alpha (MAPK14) {active, O-phospho-L-threonine at 180, O4'-phospho-L-tyrosine at 182}
- elevation of cytosolic calcium ion concentration: activated by: EPOR/TRPC2/IP3 Receptors {active}

Steps (the source gives no order; links and order are inferred where one step's product is used by another):

(1) Complex assembly
Inputs: EPOR [plasma membrane] + EPO [extracellular region]
Outputs: EPO/EPOR
Where:
  EPO/EPOR = complex of EPO, EPOR {active}
Next: step 2

(2)
Inputs: EPO/EPOR
Outputs: EPO/EPOR (dimer)
Where:
  EPO/EPOR (dimer) = complex of 2 EPO, 2 EPOR {active}
Next: step 21, step 3, step 37

(3) Complex assembly
Inputs: SOCS3 {O4'-phospho-L-tyrosine at 204, O4'-phospho-L-tyrosine at 221} + Jak2 + EPO/EPOR (dimer)
Outputs: EPO/EPOR (dimer)/JAK2 + EPO/EPOR (dimer)/JAK2/SOCS3 {inactive}
Negative regulators: SHP1 (PTPN6) {active} | LNK (SH2B3) [plasma membrane]
Where:
  EPO/EPOR (dimer)/JAK2 = complex of Jak2 {active, O4'-phospho-L-tyrosine}, 2 EPO, 2 EPOR {active}
  EPO/EPOR (dimer)/JAK2/SOCS3 {inactive} = complex of Jak2 {O4'-phospho-L-tyrosine}, SOCS3 {O4'-phospho-L-tyrosine at 204, O4'-phospho-L-tyrosine at 221}, 2 EPOR, 2 EPO
PMID: 8343951, 7889566, 15705783
Next: step 8, step 10, step 11, step 18, step 36, step 14, step 16, step 19, step 4, step 5, step 22, step 27, step 20

(4)
Inputs: SHP1 (PTPN6)
Outputs: SHP1 (PTPN6) {active}
Enzyme or catalyst: EPO/EPOR (dimer)/JAK2
PMID: 7528577
Next: step 3

(5)
Inputs: TEC
Outputs: TEC {active}
Enzyme or catalyst: EPO/EPOR (dimer)/JAK2
Next: step 6

(6) Complex assembly
Inputs: VAV2 + TEC {active}
Outputs: TEC/VAV2 {active}
Where:
  TEC/VAV2 {active} = complex of TEC, VAV2
Next: step 7

(7) Complex assembly
Inputs: Grb2 [cytoplasm] + TEC/VAV2 {active}
Outputs: TEC/VAV2/GRB2 {active}
Where:
  TEC/VAV2/GRB2 {active} = complex of Grb2, TEC, VAV2

(8)
Inputs: SHC/Grb2/SOS1
Outputs: SHC/Grb2/SOS1 {active}
Enzyme or catalyst: EPO/EPOR (dimer)/JAK2
Where:
  SHC/Grb2/SOS1 = complex of Grb2, SHC (SHC1), SOS1
  SHC/Grb2/SOS1 {active} = complex of Grb2, SHC (SHC1), SOS1
Next: step 9, step 12

(9)
Inputs: HRAS [plasma membrane] + GTP
Outputs: GDP + HRAS {active}
Enzyme or catalyst: GAB1/SHC/GRB2/SOS1 {active} | SHC/Grb2/SOS1 {active}
Where:
  GAB1/SHC/GRB2/SOS1 {active} = complex of SHC (SHC1), GAB1 {active, O4'-phospho-L-tyrosine}, SOS1, Grb2

(10)
Inputs: Cbl
Outputs: Cbl {active, O4'-phospho-L-tyrosine}
Enzyme or catalyst: EPO/EPOR (dimer)/JAK2
PMID: 7537740
Next: step 17

(11)
Inputs: GAB1
Outputs: GAB1 {active, O4'-phospho-L-tyrosine}
Enzyme or catalyst: EPO/EPOR (dimer)/JAK2
Next: step 12, step 13

(12) Complex assembly
Inputs: SHC/Grb2/SOS1 {active} + GAB1 {active, O4'-phospho-L-tyrosine}
Outputs: GAB1/SHC/GRB2/SOS1 {active}

(13) Complex assembly
Inputs: SHP2 (PTPN11) + SHC (SHC1) [cytoplasm] + PIK3R1 + SHIP + GAB1 {active, O4'-phospho-L-tyrosine}
Outputs: GAB1/SHIP/PIK3R1/SHP2/SHC
Where:
  GAB1/SHIP/PIK3R1/SHP2/SHC = complex of PIK3R1, SHC (SHC1), SHIP, GAB1 {active, O4'-phospho-L-tyrosine}, SHP2 (PTPN11)

(14)
Inputs: IRS2
Outputs: IRS2 {active, O4'-phospho-L-tyrosine}
Enzyme or catalyst: EPO/EPOR (dimer)/JAK2
Next: step 15

(15) Complex assembly
Inputs: PIK3R1 + IRS2 {active, O4'-phospho-L-tyrosine} + SHIP
Outputs: PI3K regualtory subunit polypeptide 1/IRS2/SHIP [plasma membrane]
Where:
  PI3K regualtory subunit polypeptide 1/IRS2/SHIP = complex of PIK3R1, IRS2 {O4'-phospho-L-tyrosine}, SHIP
PMID: 9334184

(16)
Inputs: CRKL
Outputs: CRKL {active, O4'-phospho-L-tyrosine}
Enzyme or catalyst: EPO/EPOR (dimer)/JAK2
Next: step 17

(17) Complex assembly
Inputs: C3G (RAPGEF1) + Cbl {active, O4'-phospho-L-tyrosine} + CRKL {active, O4'-phospho-L-tyrosine}
Outputs: CRKL/CBL/C3G
Where:
  CRKL/CBL/C3G = complex of Cbl {active, O4'-phospho-L-tyrosine}, CRKL {active, O4'-phospho-L-tyrosine}, C3G (RAPGEF1)
PMID: 9344843

(18)
Inputs: Btk
Outputs: Btk {active}
Enzyme or catalyst: EPO/EPOR (dimer)/JAK2
PMID: 15254422, 15007095

(19)
Inputs: VAV2
Outputs: VAV2 {active, O4'-phospho-L-tyrosine}
Enzyme or catalyst: EPO/EPOR (dimer)/JAK2

(20)
Inputs: RAP1A
Outputs: RAP1A {active}
Enzyme or catalyst: EPO/EPOR (dimer)/JAK2
PMID: 11124936

(21)
Inputs: Lyn + EPO/EPOR (dimer)
Outputs: Lyn {active, O4'-phospho-L-tyrosine} + EPO/EPOR (dimer)/LYN
Where:
  EPO/EPOR (dimer)/LYN = complex of 2 EPO, 2 EPOR {active}, Lyn {active, O4'-phospho-L-tyrosine}
Next: step 32, step 34, step 35, step 36, step 22, step 27, step 33

(22)
Inputs: STAT5
Outputs: STAT5 {active}
Enzyme or catalyst: EPO/EPOR (dimer)/JAK2 | EPO/EPOR (dimer)/LYN
Where:
  STAT5 = any of STAT5A, STAT5B
  STAT5 {active} = any of STAT5A, STAT5B
PMID: 8537396
Next: step 23

(23) Complex assembly
Inputs: STAT5 {active}
Outputs: STAT5 (dimer) {active} [cytoplasm]
Where:
  STAT5 (dimer) {active} = complex of 2 STAT5
Next: step 24

(24) Transport
Inputs: STAT5 (dimer) {active} [cytoplasm]
Outputs: STAT5 (dimer) {active} [nucleus]
Next: step 25, step 26

(25) Gene expression
Product: BCL2
Activated by: STAT5 (dimer) {active} [nucleus]

(26) Gene expression
Product: BCLX (BCL2L1)
Activated by: STAT5 (dimer) {active} [nucleus]

(27)
Inputs: STAT1
Outputs: STAT1 {active, O4'-phospho-L-tyrosine}
Takes place in: cytoplasm
Enzyme or catalyst: EPO/EPOR (dimer)/JAK2 | EPO/EPOR (dimer)/LYN
PMID: 8537396
Next: step 28

(28) Complex assembly
Inputs: STAT1 {active, O4'-phospho-L-tyrosine}
Outputs: STAT1 (dimer) {active, form 2}
Takes place in: cytoplasm
Where:
  STAT1 (dimer) {active, form 2} = complex of 2 STAT1
Next: step 29

(29) Transport
Inputs: STAT1 (dimer) {active, form 2} [cytoplasm]
Outputs: STAT1 (dimer) {active, form 2} [nucleus]
Next: step 30, step 31

(30) Gene expression
Product: BCLX (BCL2L1)
Activated by: STAT1 (dimer) {active, form 2} [nucleus]

(31) Gene expression
Product: BCL2
Activated by: STAT1 (dimer) {active, form 2} [nucleus]

(32)
Inputs: p38 alpha (MAPK14)
Outputs: p38 alpha (MAPK14) {active, O-phospho-L-threonine at 180, O4'-phospho-L-tyrosine at 182}
Enzyme or catalyst: EPO/EPOR (dimer)/LYN
Next: cell proliferation

(33)
Inputs: Jnk1 (MAPK8)
Outputs: Jnk1 (MAPK8) {active, O-phospho-L-threonine at 183, O4'-phospho-L-tyrosine at 185}
Enzyme or catalyst: EPO/EPOR (dimer)/LYN
PMID: 10910907
Next: cell proliferation

(34) Complex assembly
Inputs: PLCgamma2 (PLCG2) {O4'-phospho-L-tyrosine} + Lyn {active, O4'-phospho-L-tyrosine}
Outputs: LYN/PLCgamma2 {active}
Where:
  LYN/PLCgamma2 {active} = complex of PLCgamma2 (PLCG2) {O4'-phospho-L-tyrosine}, Lyn {active, O4'-phospho-L-tyrosine}
PMID: 12504103

(35)
Inputs: NF KappaB (NFKB1)
Outputs: NF KappaB (NFKB1) {active}
Enzyme or catalyst: EPO/EPOR (dimer)/LYN

(36)
Inputs: PLCgamma1 (PLCG1) [cytoplasm]
Outputs: PLCgamma1 (PLCG1) {active, O4'-phospho-L-tyrosine}
Enzyme or catalyst: EPO/EPOR (dimer)/JAK2 | EPO/EPOR (dimer)/LYN
PMID: 8034732

(37) Complex assembly
Inputs: SOCS3 {O4'-phospho-L-tyrosine at 204, O4'-phospho-L-tyrosine at 221} + EPO/EPOR (dimer)
Outputs: EPO/EPOR (dimer)/SOCS3 {inactive}
Where:
  EPO/EPOR (dimer)/SOCS3 {inactive} = complex of 2 EPOR, SOCS3 {O4'-phospho-L-tyrosine at 204, O4'-phospho-L-tyrosine at 221}, 2 EPO
PMID: 10882725

(38)
Inputs: PIP3
Outputs: IP3 + DAG
Enzyme or catalyst: PLCgamma1 (PLCG1) {active} [cytoplasm]
Next: step 39

(39)
Inputs: IP3 Receptors (ITPR1)
Outputs: IP3 Receptors (ITPR1) {active}
Enzyme or catalyst: IP3
Next: step 40

(40) Complex assembly
Inputs: TRPC2 (XNDC1N) + EPOR [plasma membrane] + IP3 Receptors (ITPR1) {active}
Outputs: EPOR/TRPC2/IP3 Receptors {active}
Where:
  EPOR/TRPC2/IP3 Receptors {active} = complex of TRPC2 (XNDC1N) {active}, IP3 Receptors (ITPR1) {active}, EPOR
Next: elevation of cytosolic calcium ion concentration

Participating genes (35): BCL2, BCL2L1, BTK, CBL, CRKL, EPO, EPOR, GAB1, GRB2, HRAS, IRS2, ITPR1, JAK2, LYN, MAPK14, MAPK8, NFKB1, O00145, PIK3R1, PLCG1, PLCG2, PTPN11, PTPN6, RAP1A, RAPGEF1, SH2B3, SHC1, SOCS3, SOS1, STAT1, STAT5A, STAT5B, TEC, VAV2, XNDC1N